# CRABP2
Organism: Homo sapiens
Identifier: P29373
Protein name: Cellular retinoic acid-binding protein 2

Regulation collected from pathway and interaction resources:
- RARA (Retinoic acid receptor alpha) acts on CRABP2 [SPIKE; PMID 16081280]
- TFAP2C (Transcription factor AP-2 gamma) induces transcription of CRABP2 [GEREDB, PAZAR, SIGNOR, TRRUST, DoRothEA confidence A; PMID 17187826, 8660922]
- CEBPA (CCAAT/enhancer-binding protein alpha) represses transcription of CRABP2 [ExTRI, NTNU.Curated; PMID 20228061]
- MED1 (Mediator of RNA polymerase II transcription subunit 1) represses transcription of CRABP2 [GOA; PMID 16723356]
- MYCN (N-myc proto-oncogene protein) induces transcription of CRABP2 [ExTRI, NTNU.Curated; PMID 16912187]
- PBRM1 (Protein polybromo-1) induces transcription of CRABP2 [SIGNOR; PMID 15601824]
- RARA (Retinoic acid receptor alpha) induces transcription of CRABP2 [GEREDB, PAZAR, RegNetwork, TRED, DoRothEA confidence A; PMID 15870697]
- RXRA (Retinoic acid receptor RXR-alpha) induces transcription of CRABP2 [TFactS; PMID 17484622]
- TFAP2A (Transcription factor AP-2-alpha) induces transcription of CRABP2 [GEREDB, RegNetwork, SIGNOR, TRED, TRRUST, DoRothEA confidence A; PMID 17187826]
- Transcription factors without a cited paper, each regulates transcription of CRABP2: EGR1 [PAZAR, RegNetwork, TRED, DoRothEA confidence A]
- Binding partners, no direction known: CCND3 [HINT, HPRD, HuRI, Lit-BM-17, SPIKE; PMID 12482873, 16189514]; CRABP2 [HINT, HPRD; PMID 16979656, 19018099, 19603486, 25534273, 27191344, 27310917, 33559606, 34713526, 7563063, 7704533, 9600845]; KASH5 [HuRI, IntAct; PMID 25416956, 32296183]

Intercellular roles and location: intracellular, receptor